Reaction: 2 Malonyl-CoA + Eicosanoyl-CoA <-> 3 Coenzyme A + 2 CO2 + Arachidoyl triketide pyrone (SABIO-RK)

Mycobacterium tuberculosis: Acyltransferases (EC 2.3.1).
  Malonyl-CoA + Eicosanoyl-CoA => Arachidoyl triketide pyrone + CO2 + Coenzyme A; recombinant; pH 7.5, 30 °C; concentration(unknown compound) 0.6 mg/ml, kcat/Km(Eicosanoyl-CoA) 4.227e+04 M^-1 s^-1, kcat 0.2578 s^-1, Km(Eicosanoyl-CoA) 6.1e-06 M, concentration(Malonyl-CoA) 0.0001 M, concentration(Eicosanoyl-CoA) 5e-07 to 0.0002 M